OptFlux repository model iWV1314: Valine, leucine and isoleucine metabolism (Branched-chain amino acids)
Organism: an organism that the file does not name
47 reactions and 45 genes.

- L-isoleucine_C6H13NO2 + 2-oxoglutarate_C5H6O5 <=> L-glutamate_C5H9NO4 + 2-keto-3-methyl-valerate in the mitochondria. Branched chain amino acid aminotransferase (EC 2.6.1.42), encoded by ((((AO090023000977 and AO090011000598) and AO090005000936) and AO090011000044) and AO090011000598) and AO090023000123.
- L-valine_C5H11NO2 + 2-oxoglutarate_C5H6O5 <=> L-glutamate_C5H9NO4 + (R)-3-methyl-2-oxobutanoate_C5H8O3 in the mitochondria. Branched chain amino acid aminotransferase (EC 2.6.1.42), encoded by ((((AO090023000977 and AO090011000598) and AO090005000936) and AO090011000044) and AO090011000598) and AO090023000123.
- L-leucine_C6H13NO2 + 2-oxoglutarate_C5H6O5 <=> (2S)-2-isopropyl-3-oxosuccinate_C7H10O5 + L-glutamate_C5H9NO4 in the mitochondria. Branched chain amino acid aminotransferase (EC 2.6.1.42), encoded by ((((AO090023000977 and AO090011000598) and AO090005000936) and AO090011000044) and AO090011000598) and AO090023000123.
- acetyl-CoA_C23H38N7O17P3S + (R)-3-methyl-2-oxobutanoate_C5H8O3 => coenzyme A_C21H36N7O16P3S + 2-isopropylmalate_C7H12O5 in the mitochondria. 2-isopropylmalate synthase (EC 2.3.3.13), encoded by AO090005001230.
- NAD(+)_C21H27N7O14P2 + coenzyme A_C21H36N7O16P3S + 3-oxo-2-methylpropanoate_C4H6O3 => NADH_C21H29N7O14P2 + propionyl-CoA_C24H40N7O17P3S + CO2_CO2 in the mitochondria. Methylmalonate-semialdehyde dehydrogenase (EC 1.2.1.27), encoded by AO090009000314.
- NAD(+)_C21H27N7O14P2 + 3-hydroxy-2-methylpropanoate_C4H8O3 <=> NADH_C21H29N7O14P2 + 3-oxo-2-methylpropanoate_C4H6O3 in the mitochondria. 3-hydroxyisobutyrate dehydrogenase (EC 1.1.1.31), encoded by AO090023000518.
- NAD(+)_C21H27N7O14P2 + 2-isopropylmalate_C7H12O5 => (2S)-2-isopropyl-3-oxosuccinate_C7H10O5 + NADH_C21H29N7O14P2 in the mitochondria. 3-isopropylmalate dehydrogenase (EC 1.1.1.85), encoded by AO090005001122.
- NAD(+)_C21H27N7O14P2 + 2-isopropylmalate_C7H12O5 => (2S)-2-isopropyl-3-oxosuccinate_C7H10O5 + NADH_C21H29N7O14P2 in the mitochondria. 3-isopropylmalate dehydrogenase (EC 1.1.1.85), encoded by AO090103000328.
- 2-oxobutanoate_C4H6O3 + pyruvate_C3H4O3 => acetohydroxybutyrate_C6H10O4 + CO2_CO2 in the mitochondria. Acetolactate synthase (EC 2.2.1.6), encoded by ((AO090023000854 and AO090003000571) and AO090166000076) and ZY098280.
- NADPH_C21H30N7O17P3 + acetohydroxybutyrate_C6H10O4 => NADP(+)_C21H28N7O17P3 + (R)-2,3-dihydroxy-3-methylbutanoate_C5H10O4 in the mitochondria. Ketol-acid reductoisomerase (EC 1.1.1.86), encoded by AO090701000557.
- (R)-2,3-dihydroxy-3-methylbutanoate_C5H10O4 => 2-keto-3-methyl-valerate in the mitochondria. Dihydroxy-acid dehydratase (EC 4.2.1.9), encoded by AO090023000127.
- (R)-2,3-dihydroxy-3-methylbutanoate_C5H10O4 => 2-keto-3-methyl-valerate in the mitochondria. Dihydroxy-acid dehydratase (EC 4.2.1.9), encoded by AO090010000053.
- (R)-2,3-dihydroxy-3-methylbutanoate_C5H10O4 => 2-keto-3-methyl-valerate in the mitochondria. Dihydroxy-acid dehydratase (EC 4.2.1.9), encoded by AO090102000231.
- (R)-2,3-dihydroxy-3-methylbutanoate_C5H10O4 => 2-keto-3-methyl-valerate in the mitochondria. Dihydroxy-acid dehydratase (EC 4.2.1.9), encoded by AO090009000414.
- (R)-2,3-dihydroxy-3-methylbutanoate_C5H10O4 => 2-keto-3-methyl-valerate in the mitochondria. Dihydroxy-acid dehydratase (EC 4.2.1.9), encoded by AO090012000890.
- 2 pyruvate_C3H4O3 => 2-acetolactate_C5H8O4 + CO2_CO2 in the mitochondria. Acetolactate synthase (EC 2.2.1.6), encoded by ((AO090023000854 and AO090003000571) and AO090166000076) and ZY098280.
- NADPH_C21H30N7O17P3 + 2-acetolactate_C5H8O4 => NADP(+)_C21H28N7O17P3 + (R)-3-hydroxy-3-methyl-2-oxobutanoate_C5H8O4 in the mitochondria. Ketol-acid reductoisomerase (EC 1.1.1.86), encoded by AO090701000557.
- (R)-3-hydroxy-3-methyl-2-oxobutanoate_C5H8O4 => (R)-3-methyl-2-oxobutanoate_C5H8O3 in the mitochondria. Dihydroxy-acid dehydratase (EC 4.2.1.9), encoded by AO090102000231.
- (R)-3-hydroxy-3-methyl-2-oxobutanoate_C5H8O4 => (R)-3-methyl-2-oxobutanoate_C5H8O3 in the mitochondria. Dihydroxy-acid dehydratase (EC 4.2.1.9), encoded by AO090010000053.
- (R)-3-hydroxy-3-methyl-2-oxobutanoate_C5H8O4 => (R)-3-methyl-2-oxobutanoate_C5H8O3 in the mitochondria. Dihydroxy-acid dehydratase (EC 4.2.1.9), encoded by AO090009000414.
- (R)-3-hydroxy-3-methyl-2-oxobutanoate_C5H8O4 => (R)-3-methyl-2-oxobutanoate_C5H8O3 in the mitochondria. Dihydroxy-acid dehydratase (EC 4.2.1.9), encoded by AO090012000890.
- (R)-3-hydroxy-3-methyl-2-oxobutanoate_C5H8O4 => (R)-3-methyl-2-oxobutanoate_C5H8O3 in the mitochondria. Dihydroxy-acid dehydratase (EC 4.2.1.9), encoded by AO090023000127.
- 3-isopropylmalate_C7H12O5 <=> 2-isopropylmalate_C7H12O5 in the cytosol. 3-isopropylmalate dehydratase (EC 4.2.1.33), encoded by AO090026000524.
- 2-isopropylmaleate_C7H10O4 <=> 2-isopropylmalate_C7H12O5 in the cytosol. 3-isopropylmalate dehydratase (EC 4.2.1.33), encoded by AO090026000524.
- transfer RNA + L-leucine_C6H13NO2 + ATP_C10H16N5O13P3 => AMP_C10H14N5O7P + L-leucyl-tRNA(Leu) + diphosphate_H4O7P2 in the cytosol. Leucyl-tRNA synthetase (EC 6.1.1.4), encoded by AO090701000047.
- transfer RNA + ATP_C10H16N5O13P3 + L-isoleucine_C6H13NO2 => diphosphate_H4O7P2 + L-isoleucyl-tRNA(Ile) + AMP_C10H14N5O7P in the mitochondria. Isoleucyl-tRNA synthetase (EC 6.1.1.5), encoded by AO090010000218.
- transfer RNA + L-isoleucine_C6H13NO2 + ATP_C10H16N5O13P3 => AMP_C10H14N5O7P + diphosphate_H4O7P2 + L-isoleucyl-tRNA(Ile) in the cytosol. Isoleucyl-tRNA synthetase (EC 6.1.1.5), encoded by AO090012000505.
- transfer RNA + L-leucine_C6H13NO2 + ATP_C10H16N5O13P3 => AMP_C10H14N5O7P + L-leucyl-tRNA(Leu) + diphosphate_H4O7P2 in the cytosol. Leucyl-tRNA synthetase (EC 6.1.1.4), encoded by AO090003000376.
- transfer RNA + L-valine_C5H11NO2 + ATP_C10H16N5O13P3 => L-valyl-tRNA(Val) + AMP_C10H14N5O7P + diphosphate_H4O7P2 in the cytosol. Valyl-tRNA synthetase (EC 6.1.1.9), encoded by AO090005000667.
- (R)-3-methyl-2-oxobutanoate_C5H8O3 + NAD(+)_C21H27N7O14P2 + coenzyme A_C21H36N7O16P3S => NADH_C21H29N7O14P2 + isobutyryl-CoA_C25H42N7O17P3S + CO2_CO2 in the cytosol. 2-oxoisovalerate dehydrogenase complex (EC 1.2.4.4, 1.8.1.4, 2.3.1.168), encoded by AO090001000555.
- 2-methyl-2-hydroxybutyryl-CoA + NAD(+)_C21H27N7O14P2 <=> NADH_C21H29N7O14P2 + 2-methylacetoacetyl-CoA_C26H42N7O18P3S in the cytosol. 3-hydroxyacyl-CoA dehydrogenase (EC 1.1.1.35), encoded by (((AO090001000629 and AO090026000443) and AO090009000113) and AO090026000411) and AO090103000436.
- 2-methylacetoacetyl-CoA_C26H42N7O18P3S + coenzyme A_C21H36N7O16P3S => propionyl-CoA_C24H40N7O17P3S + acetyl-CoA_C23H38N7O17P3S in the cytosol. 3-ketoacyl-CoA thiolase (EC 2.3.1.16), encoded by AO090003001121.
- 2-methylacetoacetyl-CoA_C26H42N7O18P3S + coenzyme A_C21H36N7O16P3S => propionyl-CoA_C24H40N7O17P3S + acetyl-CoA_C23H38N7O17P3S in the cytosol. 3-ketoacyl-CoA thiolase (EC 2.3.1.16), encoded by AO090012000715.
- 2-methylacetoacetyl-CoA_C26H42N7O18P3S + coenzyme A_C21H36N7O16P3S => propionyl-CoA_C24H40N7O17P3S + acetyl-CoA_C23H38N7O17P3S in the cytosol. 3-ketoacyl-CoA thiolase (EC 2.3.1.16), encoded by AO090026000515.
- 2-methylacetoacetyl-CoA_C26H42N7O18P3S + coenzyme A_C21H36N7O16P3S => propionyl-CoA_C24H40N7O17P3S + acetyl-CoA_C23H38N7O17P3S in the cytosol. 3-ketoacyl-CoA thiolase (EC 2.3.1.16), encoded by AO090005000090.
- 2-keto-3-methyl-valerate + NAD(+)_C21H27N7O14P2 + coenzyme A_C21H36N7O16P3S => NADH_C21H29N7O14P2 + 2-methylbutanoyl-CoA_C26H44N7O17P3S + CO2_CO2 in the cytosol. 2-oxoisovalerate dehydrogenase complex (EC 1.2.4.4, 1.8.1.4, 2.3.1.168), encoded by AO090001000555.
- FAD_C27H33N9O15P2 [mitochondria] + 2-methylbutanoyl-CoA_C26H44N7O17P3S [cytosol] => FADH2_C27H35N9O15P2 [mitochondria] + 2-methylcrotonoyl-CoA_C26H42N7O17P3S [cytosol]. Acyl-CoA dehydrogenase (EC 1.3.99.2), encoded by AO090005001248.
- H2O_H2O + 2-methylcrotonoyl-CoA_C26H42N7O17P3S => 2-methyl-2-hydroxybutyryl-CoA in the cytosol. Enoyl-CoA hydratase (EC 4.2.1.17), encoded by AO090011000575.
- (2S)-2-isopropyl-3-oxosuccinate_C7H10O5 + NAD(+)_C21H27N7O14P2 + coenzyme A_C21H36N7O16P3S => NADH_C21H29N7O14P2 + 3-isovaleryl-CoA_C26H44N7O17P3S + CO2_CO2 in the cytosol. 2-oxoisovalerate dehydrogenase complex (EC 1.2.4.4, 1.8.1.4, 2.3.1.168), encoded by AO090001000555.
- 3-isovaleryl-CoA_C26H44N7O17P3S + FAD_C27H33N9O15P2 => FADH2_C27H35N9O15P2 + 2-methylbut-2-enoyl-CoA_C26H42N7O17P3S in the mitochondria. Isovaleryl-CoA dehydrogenase (EC 1.3.99.10), encoded by AO090020000493.
- ATP_C10H16N5O13P3 + HCO3_CH2O3 + 2-methylbut-2-enoyl-CoA_C26H42N7O17P3S => ADP_C10H15N5O10P2 + phosphate_H3O4P + trans-3-methylglutaconyl-CoA_C27H42N7O19P3S in the mitochondria. Methylcrotonoyl-CoA carboxylase (EC 6.4.1.4), encoded by AO090020000495 and AO090020000492.
- H2O_H2O + trans-3-methylglutaconyl-CoA_C27H42N7O19P3S <=> (S)-3-hydroxy-3-methylglutaryl-CoA_C27H44N7O20P3S in the mitochondria. Methylglutaconyl-CoA hydratase (EC 4.2.1.18), encoded by AO090003000703.
- (S)-3-hydroxy-3-methylglutaryl-CoA_C27H44N7O20P3S => acetyl-CoA_C23H38N7O17P3S + acetoacetate_C4H6O3 in the mitochondria. 3-hydroxymethyl-3-methylglutaryl-Coenzyme A lyase (EC 4.1.3.4), encoded by AO090026000392.
- (S)-3-hydroxy-3-methylglutaryl-CoA_C27H44N7O20P3S => acetyl-CoA_C23H38N7O17P3S + acetoacetate_C4H6O3 in the mitochondria. 3-hydroxymethyl-3-methylglutaryl-Coenzyme A lyase (EC 4.1.3.4), encoded by AO090038000541.
- H2O_H2O + 2-methylbut-2-enoyl-CoA_C26H42N7O17P3S => 3-hydroxy-2-methylpropanoyl-CoA_C25H42N7O18P3S in the mitochondria. Enoyl-CoA hydratase (EC 4.2.1.17), encoded by AO090011000575.
- H2O_H2O + 3-hydroxy-2-methylpropanoyl-CoA_C25H42N7O18P3S => coenzyme A_C21H36N7O16P3S + 3-hydroxy-2-methylpropanoate_C4H8O3 in the mitochondria. 3-hydroxyisobutyryl-CoA hydrolase (EC 3.1.2.4), encoded by AO090120000413.
- isobutyryl-CoA_C25H42N7O17P3S + FAD_C27H33N9O15P2 => FADH2_C27H35N9O15P2 + 2-methylbut-2-enoyl-CoA_C26H42N7O17P3S in the mitochondria. Acyl-CoA dehydrogenase (EC 1.3.99.2), encoded by AO090005001248.

Genes: AO090102000231, AO090010000053, AO090701000557, AO090023000977, AO090011000598, AO090005000936, AO090011000044, AO090023000123, AO090023000854, AO090003000571, AO090166000076, ZY098280, AO090005001230, AO090023000127, AO090026000524, AO090009000414, AO090012000890, AO090701000047, AO090003001121, AO090012000715, AO090026000515, AO090010000218, AO090012000505, AO090003000376, AO090005000667, AO090005001122, AO090103000328, AO090001000555, AO090026000392, AO090020000493, AO090020000495, AO090020000492, AO090003000703, AO090023000518, AO090009000314, AO090011000575, AO090120000413, AO090038000541, AO090005001248, AO090001000629, AO090026000443, AO090009000113, AO090026000411, AO090103000436, AO090005000090